Organism: Bacillus pumilus SAFR-032
Source: RegPrecise 3
Regulator type: RNA regulatory element
Size: 1 genes in 1 operons
Method: comparative genomics reconstruction; positions are relative to the first gene's start codon

Regulated operons:
- valS. Element: ATCATAAGCGTGGAT... at -290 (score 112.2). Genes: valS (BPUM_2449): Valyl-tRNA synthetase (EC 6.1.1.9).

Regulon: T-box(Val) regulon
Biological process: Amino acid metabolism
Effector: Val-tRNA
Regulator family: RF00230
Regulog: T-box(Val) - Bacillales
